Galactose metabolism in Kluyveromyces lactis NRRL Y-1140
Subsystem of OptFlux repository model iOD907, a genome-scale metabolic model of Kluyveromyces lactis NRRL Y-1140. It holds 4 reactions and 7 genes.

reaction | equation | compartment | EC | gene rule | PMID
00568: R02410 C9 (Raffinose+H2O=>Melibiose+D-Fructose) | C00001 H2O + C00492 Raffinose => C00095 D-Fructose + C05402 Melibiose | extracellular | 3.2.1.26 | INV1_KLLA0A10417g | -
00638: R00801 C3 (Sucrose+H2O=>D-Fructose+D-Glucose) | C00001 H2O + C00089 Sucrose => C00095 D-Fructose + C00031 D-Glucose | cytoplasmic | 3.2.1.10, 3.2.1.20, 3.2.1.48 | MAL22_KLLA0D19957g or MALX4A_KLULA_KLLA0B00242g or MALX4B_KLULA_KLLA0D00231g | -
00801: R03236 C3 (D-Tagatose6-phosphate+ATP=>D-Tagatose1,6-bisphosphate+ADP) | C00002 ATP + C01097_D-Tagatose 6-phosphate_C6H13O9P => C03785_D-Tagatose 1,6-bisphosphate_C6H14O12P2 + C00008 ADP | cytoplasmic | 2.7.1.11, 2.7.1.144, 2.7.1.56 | PFK1_KLLA0A05544g or PFK2_KLLA0F06248g | -
00970: R01678 C3 (Lactose+H2O=>alpha-D-Glucose+D-Galactose) | C00243 Lactose + C00001 H2O => C00124 D-Galactose + C00267 alpha-D-Glucose | cytoplasmic | 3.2.1.108, 3.2.1.23 | LAC4_KLLA0B14883g | -

Genes: INV1_KLLA0A10417g, MAL22_KLLA0D19957g, MALX4A_KLULA_KLLA0B00242g, MALX4B_KLULA_KLLA0D00231g, PFK1_KLLA0A05544g, PFK2_KLLA0F06248g, LAC4_KLLA0B14883g